MNXR187849: reaction in the MetaNetX namespace

Reaction: apigenin 4',7-dimethyl ether (MNXM42330) + Reduced flavin (MNXM728242) + O2 (MNXM735438) = ladanein (MNXM59681) + Flavin (MNXM729101) + H2O (WATER)
Not balanced or not checked.
Compounds:
- apigenin 4',7-dimethyl ether (MNXM42330; chebi:2769), C17H14O5, charge 0, SMILES COC1=CC=C(C2=CC(=O)C3=C(C=C(OC)C=C3O)O2)C=C1
- Reduced flavin (MNXM728242; seedM:cpd21035), C12H11N4O2*, charge 0, SMILES [*]N1C2=CC(C)=C(C)C=C2NC2C(=O)NC(=O)N=C21
- O2 (MNXM735438; chebi:15379), O2, charge 0, SMILES O=O
- ladanein (MNXM59681; chebi:192702), C17H14O6, charge 0, SMILES COC1=CC=C(C2=CC(=O)C3=C(C=C(OC)C(O)=C3O)O2)C=C1
- Flavin (MNXM729101; seedM:cpd11630), C12H9N4O2*, charge 0, SMILES [*]N1C2=CC(C)=C(C)C=C2N=C2C(=O)NC(=O)N=C21
- H2O (WATER; mnx:WATER), H2O, charge 0, SMILES [H]O[H]

The same reaction in each source database:
- ModelSEED rxn48175: O2 + Apigenin dimethylether + Reduced flavin = H2O + H+ + Flavin + 5,6-dihydroxy-7-methoxy-2-(4-methoxyphenyl)-4H-
